Regulon: cg3082 regulon
Organism: Corynebacterium glutamicum ATCC 13032
Source: Abasy Atlas

Repressed targets (4):
- cg3085, alkanal monooxygenase subunit alpha: strong evidence
- cg3084, K+ transport flavoprotein: strong evidence
- cg3083: strong evidence
- cg3082: strong evidence
